Organism: Salmonella gallinarum (strain 287/91 / NCTC 13346)

Sub-pathway: lipid IV(A) from (3R)-3-hydroxytetradecanoyl-[acyl-carrier-protein] and UDP-N-acetyl-alpha-D-glucosamine
Step 1 of 6: Acyl-[acyl-carrier-protein]--UDP-N-acetylglucosamine O-acyltransferase, gene lpxA (SG0232), UniProt B5RHG6, EC 2.3.1.129
  a (3R)-hydroxyacyl-[ACP] + UDP-N-acetyl-alpha-D-glucosamine = a UDP-3-O-[(3R)-3-hydroxyacyl]-N-acetyl-alpha-D-glucosamine + holo-[ACP] [RHEA:67812]
  Location: Cytoplasm
  Evidence for the pathway: by sequence model
Step 2 of 6: UDP-3-O-acyl-N-acetylglucosamine deacetylase, gene lpxC (SG0135), UniProt B5RH70, EC 3.5.1.108
  a UDP-3-O-[(3R)-3-hydroxyacyl]-N-acetyl-alpha-D-glucosamine + H2O = a UDP-3-O-[(3R)-3-hydroxyacyl]-alpha-D-glucosamine + acetate [RHEA:67816]
  Cofactors: Zn(2+)
  Function: Catalyzes the hydrolysis of UDP-3-O-myristoyl-N-acetylglucosamine to form UDP-3-O-myristoylglucosamine and acetate, the committed step in lipid A biosynthesis.
  Evidence for the pathway: by sequence model
Step 4 of 6: UDP-2,3-diacylglucosamine hydrolase, gene lpxH (SG0547), UniProt B5R6W8, EC 3.6.1.54
  UDP-2-N,3-O-bis[(3R)-3-hydroxytetradecanoyl]-alpha-D-glucosamine + H2O = 2-N,3-O-bis[(3R)-3-hydroxytetradecanoyl]-alpha-D-glucosaminyl 1-phosphate + UMP + 2 H(+) [RHEA:25213]
  Cofactors: Mn(2+)
  Location: Cell inner membrane; Peripheral membrane protein; Cytoplasmic side
  Function: Hydrolyzes the pyrophosphate bond of UDP-2,3-diacylglucosamine to yield 2,3-diacylglucosamine 1-phosphate (lipid X) and UMP by catalyzing the attack of water at the alpha-P atom. Involved in the biosynthesis of lipid A, a phosphorylated glycolipid that anchors the lipopolysaccharide to the outer membrane of the cell.
  Evidence for the pathway: by sequence model
Step 5 of 6: Lipid-A-disaccharide synthase, gene lpxB (SG0233), UniProt B5RHG7, EC 2.4.1.182
  2-N,3-O-bis[(3R)-3-hydroxytetradecanoyl]-alpha-D-glucosaminyl 1-phosphate + UDP-2-N,3-O-bis[(3R)-3-hydroxytetradecanoyl]-alpha-D-glucosamine = lipid A disaccharide (E. coli) + UDP + H(+) [RHEA:22668]
  a lipid X + a UDP-2-N,3-O-bis[(3R)-3-hydroxyacyl]-alpha-D-glucosamine = a lipid A disaccharide + UDP + H(+) [RHEA:67828]
  Function: Condensation of UDP-2,3-diacylglucosamine and 2,3-diacylglucosamine-1-phosphate to form lipid A disaccharide, a precursor of lipid A, a phosphorylated glycolipid that anchors the lipopolysaccharide to the outer membrane of the cell.
  Evidence for the pathway: by sequence model
Step 6 of 6: Tetraacyldisaccharide 4'-kinase, gene lpxK (SG0927), UniProt B5R8K2, EC 2.7.1.130
  a lipid A disaccharide + ATP = a lipid IVA + ADP + H(+) [RHEA:67840]
  Function: Transfers the gamma-phosphate of ATP to the 4'-position of a tetraacyldisaccharide 1-phosphate intermediate (termed DS-1-P) to form tetraacyldisaccharide 1,4'-bis-phosphate (lipid IVA).
  Evidence for the pathway: by sequence model

Pathway: lipid IV(A) biosynthesis (glycolipid biosynthesis) in Salmonella gallinarum (strain 287/91 / NCTC 13346).
